putative DNA topoisomerase
KEGG ortholog K07479
Symbol: yrdD

[Functional classification]
  KEGG Orthology (KO) > Not Included in Pathway or Brite > Unclassified: genetic information processing > Replication and repair

[Genes in model organisms]
  Escherichia coli K-12 MG1655: yrdD

[Cross-references]
  COG: COG0551
